scATAC-seq analysis and heterogeneity of regulation between MGE and LGE
Evolutionarily conservative and non-conservative regulatory networks during primate interneuron development revealed by single-cell RNA and ATAC sequencing. Ziqi Zhao, et al. Cell Res. 2022 May;32(5):425-436. PMC9061815, F5

a Cell types in scATAC-seq visualized by UMAP after lift-over based on scRNA-seq data. b Accessible degrees of classic marker genes expressed in progenitors and different GE regions. c Differentially accessible chromatin peaks upstream of ZNF503 (top) and LHX8 (bottom). d Gene regulatory network generated based on integration of scRNA-seq and scATAC-seq. e Hub genes of different GE regions deduced by protein–protein interactions. f Predicted regulatory pathway of MIR9-1HG. Upstream of MIR9-1HG were divided into three groups based on predicted binding site represented by different line colors. Dot colors share legends as in d. g Expression pattern of MIR9-1HG in human integrated data and its correlation with other genes in different cell clusters. False discovery rates were adjusted by BH method to generate “P. adjust”. h Open region of MIR9-1HG and predicted related TF binding sites. Specific peaks in MGE or progenitor clusters compared with LGE were marked (left) and predicted binding sites of upstream TFs were mapped to these regions (right).

Automatic matches of the figure's words to Homo sapiens gene names (unchecked): PLS3, POU3F2, OLIG2, E2F1, TCF4, MAF, MIR9-1HG, SOX11, ARX, MEF2C, DLX2, SP8, NFIB, NR2F2, NR2F1, LHX6, NKX2-1, SMC3, SOX2, DLX1, DLX5, ZIC4, SOX4, SST, TMSB10, ZNF704, TMEM123, ESRRG, PBX1, BCL11A, ACTG1, TSHZ2, ISL1, ZFHX4, RHOB, MEIS2, HES5, RND3, JUND, POU3F3, FOXM1, JUN, SON, ZNF219, MAX, NRF1, NRXN3, RHBG, ZNF503, LHX8, ST8SIA4, CCDC88A, MEF2D, IGF2BP3, CREB5, ID4, MAZ, ASCL1, ZNF107
Automatic matches of the figure's words to Mus musculus gene names (unchecked): Pls3, Pou3f2, Olig2, E2f1, pl, Tcf4, Maf, Sox11, Arx, Mef2c, Dlx2, Sp8, Nfib, Nr2f2, Nr2f1, Lhx6, Mafb, Nkx2-1, Smc3, Sox2, Dlx1, Dlx5, Zic4, Sox4, Sst, Tmsb10, Tmem123, Esrrg, Pbx1, Bcl11a, Actg1, Tshz2, Isl1, Zfhx4, Rhob, Meis2, Hes5, Rnd3, Jund, Pou3f3, Foxm1, Jun, soo, us, Son, Max, Nrf1, Nrxn3, cla, Rhbg, Lhx8, St8sia4, Mir9-1, Ccdc88a, Mef2d, Igf2bp3, Creb5, Id4, Maz, Ascl1
